Flavin prenyltransferawe UbiX (3-octaprenyl-4-hydroxybenzoate carboxy-lyase, ubiX, UniProt P0AG03)

Organism: Escherichia coli K-12
EC: 4.1.1.-

Function
Coenzyme transport and metabolism. Specific function unknown.

Reactions it takes part in
3-octaprenyl-4-hydroxybenzoate carboxy-lyase => Flavin prenyltransferawe UbiX